YNCG0002C (SGD:S000006757)
GO-CAM causal activity model. Organism: Saccharomyces cerevisiae S288C.

Annotated activities:
- YNCG0002C acts in translational elongation [curator inference: PMID 9023104]
- YNCG0002C has triplet codon-amino acid adaptor activity [match to sequence model: PMID 9023104]
Other statements:
- YNCG0002C (located in cytosol) [curator inference: PMID 9023104]